Candidate Homo sapiens genes, from OCR of the figure and alias matching: CD4, APC, ZAP70, STIM1, ORAI1, CHAT

Caption: Current view on T cell NNCS in regulation of immune function. (A) Proposed paracrine and autocrine effect of T cell-derived ACh in T cell microenvironment. (B) Role of NNCS in Ca2+signaling and gene expression in healthy T-lymphocyte. (A) TCR- and muscarinic (M1, 3, 5) receptor- triggered signaling pathways are cross-linked in T cells. In healthy T-cells, principle route of phospholipase C (PLCγ) activation upon recognition of antigen-presenting cell occurs via TCR/CD3 complex. TCR –generated signal is amplified by a co-receptor (CD4), which recruits Lck, a tyrosine kinase, phosphorylating several targets, including Z-chain protein kinase ZAP70, which phosphorylates LAT (linker for activation of T-cells), interacting with PLCγ. PLCγ may be activated through alternative mechanism related to T cell cholinergic system, where import of choline (Cho), synthesis of ACh and its secretion via yet unknown pathway results in paracrine/ autocrine activation of muscarinic receptors M1, M3 and/or M5. It follows by activation of trimeric G-protein (Gq11), whose subunit α activates PLCγ. PLCγ degrades phosphatidylinositol 4,5-bisphosphate (PIP2) into soluble IP3 and membrane bound diacylglycerol (DAG). Intracellular release of IP3 activates IP3 receptor-channel, mediating Ca2+-release from ER. Ca2+ depletion of reticulum is sensed by STIM1 of ER membrane, which promotes assembly of Orai subunits and formation of CRAC channel in the plasma membrane, the main route of capacitive Ca2+ entry, which considered to be principle Ca2+ influx channel in lymphocytes. CRAC-mediated Ca2+ influx is sustained, when membrane negative potential difference is maintained due to K+ efflux via a set of K+-selective channels, in healthy T-cells represented by voltage-dependent Kv1.3 channel and Ca2+-activated intermediate conductance K+ channel KCa3.1. Activation of calcineurin (CN) via Ca2+/calmodulin (CaM) complex occurs only upon prolonged intracellular Ca2+ increase. Principle target of CN is NFATs, heavily phosphorylated at the rest; its dephosphorylation make it permeable via nuclear pore. By entering nucleus, NFAT induces the transcription of several genes.
Paper: Cholinergic Machinery as Relevant Target in Acute Lymphoblastic T Leukemia. Oxana Dobrovinskaya, et al. Front Pharmacol. 2016;7:290. PMC5005329, F1
Pathway figure: Current view on T cell NNCS in regulation of immune function
